Glycochenodeoxycholate 7-sulfate (cpd11227) in ModelSEED biochemistry

formula C26H41NO8S, charge -2, mass 527.0; SMILES C[C@H](CCC(=O)NCC(=O)[O-])[C@H]1CC[C@H]2[C@@H]3[C@H](OS(=O)(=O)[O-])C[C@@H]4C[C@H](O)CC[C@]4(C)[C@H]3CC[C@]12C; InChIKey GLYPHOJMMLQNJQ-GYPHWSFCSA-L

Synonyms: N-[3alpha-hydroxy-24-oxo-7alpha-(sulfonatooxy)-5beta-cholan-24-yl]glycinate; glycochenodeoxycholate sulfate

KEGG C15559; MetaCyc GLYCOCHENODEOXYCHOLATE-7-SULFATE; ChEBI 58877

Formed in:
- 3-phosphoadenylylsulfate + Glycochenodeoxycholate <=> Adenosine 3-5-bisphosphate + H+ + Glycochenodeoxycholate 7-sulfate (rxn05043, EC 2.8.2.34)
Consumed in:
- Adenosine 3-5-bisphosphate + H+ + Glycochenodeoxycholate 7-sulfate => 3-phosphoadenylylsulfate + Chenodeoxyglycocholate (rxn39804, EC 2.8.2.34)